Relations of Homo sapiens 5'-S-methyl-5'-thioadenosine in Recon X, through Pathway Commons
The pairs below are inferred automatically from reactions and complexes. Any citations are for those, not for the pair itself.

5'-S-methyl-5'-thioadenosine is produced from 1,4-butanediammonium [PMID 2069720, 8343131]; S-adenosylmethioninaminium [PMID 2069720, 7546290, 8343131]; spermidine(3+) [PMID 7546290].
5'-S-methyl-5'-thioadenosine is used to produce S-methyl-5-thio-alpha-D-ribose 1-phosphate(2-) [PMID 2543672, 3091600, 6785752, 16000004, 22464254]; adenine [PMID 2543672, 3091600, 6785752, 16000004, 22464254].
5'-S-methyl-5'-thioadenosine reacts with hydrogenphosphate [PMID 2543672, 3091600, 6785752, 16000004, 22464254].